EC 1.1.1.309: phosphonoacetaldehyde reductase (NADH) (BRENDA)
Reaction: 2-hydroxyethylphosphonate + NAD+ = phosphonoacetaldehyde + NADH + H+
Class: Oxidoreductases > Acting on the CH-OH group of donors > With NAD+ or NADP+ as acceptor
Synonyms: PhpC
MetaCyc pathways: dehydrophos biosynthesis; fosfomycin biosynthesis; methylphosphonate biosynthesis; phosalacine biosynthesis; phosphinothricin tripeptide biosynthesis
KEGG pathways: Biosynthesis of secondary metabolites; Phosphonate and phosphinate metabolism

Protein in Streptomyces viridochromogenes: DSM 40736 [Blodgett 2007]; studied in [Shao 2008]
Natural substrates and products in Streptomyces viridochromogenes: phosphonoacetaldehyde + NADH + H+ -> 2-hydroxyethylphosphonate + NAD+ (the enzyme catalyzes a step in the phosphinothricin tripeptide pathway) [Blodgett 2007]
Substrates and products in Streptomyces viridochromogenes: phosphonoacetaldehyde + NADH + H+ -> 2-hydroxyethylphosphonate + NAD+ (the reaction proceeds to apparent completion in the presence of NADH, but to a lesser extent with NADPH, which suggests that NADH is the preferred cofactor) [Blodgett 2007]; phosphonoacetaldehyde + NADPH + H+ -> 2-hydroxyethylphosphonate + NADP+ (the reaction proceeds to apparent completion in the presence of NADH, but to a lesser extent with NADPH, which suggests that NADH is the preferred cofactor) [Blodgett 2007]; 2-hydroxyethylphosphonate + NAD+ <=> phosphonoacetaldehyde + NADH + H+ (the catalytic efficiency of phosphonoacetaldehyde reduction is 377fold greater than that of the reverse reaction, and even at pH 9.0, the catalytic efficiency of the forward reaction is still 11fold greater than that of the reverse reaction) [Shao 2008]; no reaction is observed with hydroxymethylphosphonate and 3-hydroxypropylphosphonate [Shao 2008]
Cofactors in Streptomyces viridochromogenes: NADH (the reaction proceeds to apparent completion in the presence of NADH, but to a lesser extent with NADPH, which suggests that NADH is the preferred cofactor) [Blodgett 2007]; NADPH (the reaction proceeds to apparent completion in the presence of NADH, but to a lesser extent with NADPH, which suggests that NADH is the preferred cofactor) [Blodgett 2007]; NADH (PhpC is an NADH-dependent enzyme) [Shao 2008]
Metals and ions in Streptomyces viridochromogenes: Fe2+ (the iron content of PhpC is less than 5%) [Shao 2008]; Zn2+ (Zn2+ is required for enzymatic activity) [Shao 2008]
Inhibitors (-) in Streptomyces viridochromogenes: EDTA (approximately 0.02-0.025 mM PhpC is incubated with 20-25 mM EDTA at 4°C until the activity is completely abolished (usually 1-2 h)) [Shao 2008]
KM in Streptomyces viridochromogenes: 0.0193 mM for NADH (in 50 mM HEPES, 200 mM NaCl, pH 7.5, temperature not specified in the publication) [Shao 2008]; 0.185 mM for phosphonoacetaldehyde (in 50 mM HEPES, 200 mM NaCl, pH 7.5, temperature not specified in the publication) [Shao 2008]
kcat in Streptomyces viridochromogenes: 0.41 s-1 for phosphonoacetaldehyde (in 50 mM HEPES, 200 mM NaCl, pH 7.5, temperature not specified in the publication) [Shao 2008]
kcat/KM in Streptomyces viridochromogenes: 2.2 mM-1 s-1 for phosphonoacetaldehyde (in 50 mM HEPES, 200 mM NaCl, pH 7.5, temperature not specified in the publication) [Shao 2008]
Function in Streptomyces viridochromogenes: malfunction (the DELTAphpC deletion mutant retains the ability to produce phosphinothricin tripeptide) [Blodgett 2007]
Subunits in Streptomyces viridochromogenes: monomer (gel filtration) [Shao 2008]
pH optimum in Streptomyces viridochromogenes: 7.3 (assay at) [Blodgett 2007]; 7 (phosphonoacetaldehyde reduction is more favorable under neutral conditions (optimal pH at 7.0)) [Shao 2008]; 9 (2-hydroxyethylphosphonate oxidation is favored under basic conditions (optimal pH at 9.0)) [Shao 2008]
Temperature optimum in Streptomyces viridochromogenes: 30 °C (assay at) [Blodgett 2007]
Cloning in Streptomyces viridochromogenes: overexpression of a histidine-tagged PhpC fusion protein in Streptomyces lividans [Blodgett 2007]
Names used in Streptomyces viridochromogenes: PhpC [Blodgett 2007, Shao 2008]

References:
[Blodgett 2007] Blodgett, J.A.; Thomas, P.M.; Li, G.; Velasquez, J.E.; van der Donk, W.A.; Kelleher, N.L.; Metcalf, W.W. Unusual transformations in the biosynthesis of the antibiotic phosphinothricin tripeptide (2007), Nat. Chem. Biol., 3, 480-485.
[Shao 2008] Shao, Z.; Blodgett, J.A.V.; Circello, B.T.; Eliot, A.C.; Woodyer, R.; Li, G.; van der Donk, W.A.; Metcalf, W.W.; Zhao, H. Biosynthesis of 2-hydroxyethylphosphonate, an unexpected intermediate common to multiple phosphonate biosynthetic pathways (2008), J. Biol. Chem., 283, 23161-23168.